FitzHugh1961_NerveMembrane (BioModels BIOMD0000000346)

Organism: cellular organisms
Publication: PMID 19431309
Annotated as: GO:0019226

This is the original model from Richard FitzHugh, which led the famous FitzHugh–Nagumo model, still used for instance in computational neurosciences.
Impulses and Physiological States in Theoretical Models of Nerve Membrane
FitzHugh R Biophysical Journal, 1961 July:1(6):445-466 doi:10.1016/S0006-3495(61)86902-6 ,
Abstract:
Van der Pol's equation for a relaxation oscillator is generalized by the addition of terms to produce a pair of non-linear differential equations with either a stable singular point or a limit cycle. The resulting BVP model has two variables of state, representing excitability and refractoriness, and qualitatively resembles Bonhoeffer's theoretical model for the iron wire model of nerve. This BVP model serves as a simple representative of a class of excitable-oscillatory systems including the Hodgkin-Huxley (HH) model of the squid giant axon. The BVP phase plane can be divided into regions corresponding to the physiological states of nerve fiber (resting, active, refractory, enhanced, depressed, etc.) to form a physiological state diagram, with the help of which many physiological phenomena can be summarized. A properly chosen projection from the 4-dimensional HH phase space onto a plane produces a similar diagram which shows the underlying relationship between the two models. Impulse trains occur in the BVP and HH models for a range of constant applied currents which make the singular point representing the resting state unstable.

Compartments: compartment (size 1)

Species
- x: initial -1
- y: initial 0.5

Rules and equations
- d(x)/dt = c * (x + -x^3 / 3 + y + z)
- d(y)/dt = (-1 / c) * (x + -a + b * y)

Parameters
a = 0.7; b = 0.8; c = 3; z = -0.4